Isosorbide
organism not stated, Comparative Toxicogenomics Database, MeSH D007547

Isosorbide analog results in decreased activity of protein:
- ACHE (PMID 18571631)

Interactions in context:
- BCHE protein results in increased metabolism of Isosorbide analog (PMID 18571631)
